Possible Homo sapiens genes, matched automatically to the figure's text: GCK, S100A3, TIAL1, GBP2, S100A13, S100A2, S100A1, TRIM63, TPM2, S100A4, S100A12, CRAT, SLC27A4, S100A5, S100A14, S100A10, FABP4, S100A7A, ITCH, LEP, CIDEC, S100A11, TCHHL1, HRNR, PPARG, APOM, LAMA1, S100A7, S100A9, S100A6, ACACB, S100A16, MGLL, S100A8, PPARA, CASP8

Caption: Core networks and time-dependent changes in gene expression during the development of diet-induced obesity. Ingenuity pathway analysis was used to find core networks based on 332 high-fat diet responsive genes. Gene expression changes (log2 fold change) are shown on as red (+) or green (−). Blue lines indicate genes, which were altered in a time-dependent manner from 2 weeks to 24 weeks in high-fat diet-fed mice. a Network 1; Cell-to-cell signaling and interaction, hematological system development and function, cellular movement. b Network 2; Lipid metabolism, small molecule biochemistry, endocrine system disorders. c Network 3; Hepatic system disease, lipid metabolism, molecular transport. d Network 4; Inflammatory response, cellular movement, immunological disease. e Network 5; Hepatic system disease, lipid metabolism, molecular transpor (color figure online)
Paper: Time-dependent network analysis reveals molecular targets underlying the development of diet-induced obesity and non-alcoholic steatohepatitis. Hea-Young Oh, et al. Genes Nutr. 2013 May;8(3):301-316. PMC3639322
Pathway figure: Time-dependent network analysis reveals molecular targets underlying the development of diet-induced obesity and non-alcoholic steatohepatitis
